Celiac Disease
Organism: Homo sapiens
Source: DisGeNet, disease

Members (17):
BACH2, CCR4, CD80, CTLA4, ETS1, HLA-DPB1, HLA-DQA1, HLA-DQB1, ICOSLG, IL15, IL21, MYO9B, RUNX3, TGM2, THEMIS, TNFRSF14, ZMIZ1